One subsystem of iECNA114_1301, a genome-scale metabolic model of Escherichia coli NA114: 229 reactions and 178 genes (part 2 of 2).
The model file names no subsystems; reactions are grouped by the subsystem or pathway that their identifiers have in BiGG, VMH, KEGG or MetaCyc, so a group may be only a fragment of its pathway.

- 1.5 O2 + Protoporphyrinogen IX => 3 H2O + Protoporphyrin in the cytosol. Protoporphyrinogen oxidase (aerobic) (EC 1.3.3.4), encoded by hemG.
- 3 Fumarate + Protoporphyrinogen IX => Protoporphyrin + 3 Succinate in the cytosol. Protoporphyrinogen oxidase (anaerobic) (EC 1.3.3.4), encoded by hemG.
- 2 S-Adenosyl-L-methionine + Coproporphyrinogen III => 2 CO2 + 2 5'-Deoxyadenosine + 2 L-Methionine + Protoporphyrinogen IX in the cytosol. Oxygen Independent coproporphyrinogen-III oxidase (EC 1.3.98.3, 1.3.99.22), encoded by hemN.
- L-Glutamate + 2-Oxo-3-hydroxy-4-phosphobutanoate <=> 2-Oxoglutarate + O-Phospho-4-hydroxy-L-threonine in the cytosol. O-Phospho-4-hydroxy-L-threonine:2-oxoglutarate aminotransferase (EC 2.6.1.52), encoded by serC.
- 2-Oxoglutarate + H+ + Isochorismate => 2-succinyl-5-enolpyruvyl-6-hydroxy-3-cyclohexene-1-carboxylate + CO2 in the cytosol. 2-succinyl-5-enolpyruvyl-6-hydroxy-3-cyclohexene-1-carboxylate synthase (EC 2.2.1.9), encoded by menD.
- 2-succinyl-5-enolpyruvyl-6-hydroxy-3-cyclohexene-1-carboxylate => 2-Succinyl-6-hydroxy-2,4-cyclohexadiene-1-carboxylate + Pyruvate in the cytosol. 2-succinyl-6-hydroxy-2,4-cyclohexadiene 1-carboxylate synthase (EC 4.2.99.20), encoded by yfbB.
- 2-Succinyl-6-hydroxy-2,4-cyclohexadiene-1-carboxylate => H2O + O-Succinylbenzoate in the cytosol. O-succinylbenzoate-CoA synthase (EC 4.2.1.113), encoded by menC.
- ATP + CoA + O-Succinylbenzoate => AMP + Diphosphate + O-Succinylbenzoyl-CoA in the cytosol. O-succinylbenzoate-CoA ligase (EC 6.2.1.26), encoded by menE.
- H+ + O-Succinylbenzoyl-CoA => 1,4-dihydroxy-2-napthoyl-CoA + H2O in the cytosol. 1,4-dihydroxy-2-napthoyl-CoA synthase, encoded by menB.
- 1,4-dihydroxy-2-napthoyl-CoA + H2O => CoA + 1,4-Dihydroxy-2-naphthoate + H+ in the cytosol. 1,4-dihydroxy-2-napthoyl-CoA thioesterase, encoded by ybgC.
- O-Succinylbenzoyl-CoA => CoA + 1,4-Dihydroxy-2-naphthoate in the cytosol. Naphthoate synthase (EC 4.1.3.36), encoded by menB.
- H2O + O-Phospho-4-hydroxy-L-threonine => 4-Hydroxy-L-threonine + Phosphate in the cytosol. 4-Hydroxy-L-threonine synthase (EC 4.2.3.1), encoded by thrC.
- 4-Hydroxy-L-threonine + ATP => ADP + H+ + O-Phospho-4-hydroxy-L-threonine in the cytosol. 4-Hydroxy-L-threonine kinase (EC 2.7.1), encoded by thrB.
- 5-amino-1-(5-phospho-D-ribosyl)imidazole + H2O + NAD+ => 4-Amino-2-methyl-5-phosphomethylpyrimidine + 2 Formate + 3 H+ + NADH in the cytosol. 4-amino-2-methyl-5-phosphomethylpyrimidine synthetase, encoded by thiC.
- 4-Amino-2-methyl-5-phosphomethylpyrimidine + ATP => 2-Methyl-4-amino-5-hydroxymethylpyrimidine diphosphate + ADP in the cytosol. Phosphomethylpyrimidine kinase (EC 2.7.4.7), encoded by thiD.
- 2-Methyl-4-amino-5-hydroxymethylpyrimidine diphosphate + H2O => 4-Amino-2-methyl-5-phosphomethylpyrimidine + H+ + Phosphate in the cytosol. 2-Methyl-4-amino-5-hydroxymethylpyrimidine diphosphatase, encoded by cof or ECNA114_1192.
- L-Aspartate + H+ => Beta-Alanine + CO2 in the cytosol. Aspartate 1-decarboxylase (EC 4.1.1.15, 4.1.1.11), encoded by panD.
- Beta-Alanine + ATP + (R)-Pantoate => AMP + H+ + (R)-Pantothenate + Diphosphate in the cytosol. Pantothenate synthase (EC 6.3.2.1), encoded by ECNA114_0126.
- ATP + (R)-Pantothenate => D-4'-Phosphopantothenate + ADP + H+ in the cytosol. Pantothenate kinase (EC 2.7.1.33), no gene assigned.
- D-4'-Phosphopantothenate + CTP + L-Cysteine => N-((R)-4-Phosphopantothenoyl)-L-cysteine + CMP + H+ + Diphosphate in the cytosol. Phosphopantothenate-cysteine ligase (EC 6.3.2.5), encoded by coaBC.
- N-((R)-4-Phosphopantothenoyl)-L-cysteine + H+ => CO2 + Pantetheine 4'-phosphate in the cytosol. Phosphopantothenoylcysteine decarboxylase (EC 4.1.1.36), encoded by coaBC.
- ATP + H+ + Pantetheine 4'-phosphate => Dephospho-CoA + Diphosphate in the cytosol. Pantetheine-phosphate adenylyltransferase (EC 2.7.7.3), encoded by coaD.
- ATP + Dephospho-CoA => ADP + CoA + H+ in the cytosol. Dephospho-CoA kinase (EC 2.7.1.24), encoded by coaE.
- ATP + Dephospho-CoA => 2'-(5''-triphosphoribosyl)-3'-dephospho-CoA + Adenine in the cytosol. Triphosphoribosyl-dephospho-CoA synthase (EC 2.4.2.52), encoded by citG.
- L-Aspartate + Ubiquinone-8 => H+ + Iminoaspartate + Ubiquinol-8 in the cytosol. L-aspartate oxidase, encoded by nadB.
- Dihydroxyacetone phosphate + Iminoaspartate => 2 H2O + Phosphate + Quinolinate in the cytosol. Quinolinate synthase (EC 2.5.1.72), encoded by nadA.
- 2 H+ + 5-Phospho-alpha-D-ribose 1-diphosphate + Quinolinate => CO2 + Nicotinate D-ribonucleotide + Diphosphate in the cytosol. Nicotinate-nucleotide diphosphorylase (carboxylating) (EC 2.4.2.19), encoded by nadC.
- 5,6-Dimethylbenzimidazole + Nicotinate D-ribonucleotide => N1-(5-Phospho-alpha-D-ribosyl)-5,6-dimethylbenzimidazole + H+ + Nicotinate in the cytosol. Nicotinate-nucleotide dimethylbenzimidazole phosphoribosyltransferase (EC 2.4.2.21), encoded by cobT.
- N1-(5-Phospho-alpha-D-ribosyl)-5,6-dimethylbenzimidazole + H2O => Phosphate + N1-(alpha-D-ribosyl)-5,6-dimethylbenzimidazole in the cytosol. Alpha-ribazole 5-phosphate phosphatase (EC 3.1.3.73), encoded by phpB.
- Adenosine-GDP-cobinamide + N1-(alpha-D-ribosyl)-5,6-dimethylbenzimidazole => Adenosylcobalamin + GMP + H+ in the cytosol. Adenosylcobalamin 5'-phosphate synthase (EC 2.7.8.26), encoded by cobS.
- ATP + Cob(I)alamin + H+ <=> Adenosylcobalamin + Inorganic triphosphate in the cytosol. Cob(I)alamin adenosyltransferase (EC 2.5.1.17), encoded by btuR.
- ATP + Cobinamide + H+ <=> Adenosyl cobinamide + Inorganic triphosphate in the cytosol. Cobinamide adenyltransferase (EC 2.5.1.17), encoded by btuR.
- Adenosyl cobinamide + ATP => Adenosyl cobinamide phosphate + ADP + H+ in the cytosol. Adenosyl cobinamide kinase (EC 2.7.1.156), encoded by ECNA114_2064.
- Adenosyl cobinamide phosphate + GTP + H+ => Adenosine-GDP-cobinamide + Diphosphate in the cytosol. Adenosyl cobinamide phosphate guanyltransferase (EC 2.7.7.62), encoded by ECNA114_2064.
- N1-(5-Phospho-alpha-D-ribosyl)-5,6-dimethylbenzimidazole + Adenosine-GDP-cobinamide => Adenosylcobalamin-phosphate + GMP + H+ in the cytosol. Adenosylcobalamin phosphate synthase, encoded by cobS.
- Adenosylcobalamin-phosphate [cytosol] + H2O [periplasm] => Adenosylcobalamin [cytosol] + Phosphate [periplasm]. Adenosylcobalamin phosphate phosphatase, encoded by phpB.
- ATP + H2O + Nicotinate + 5-Phospho-alpha-D-ribose 1-diphosphate => ADP + Nicotinate D-ribonucleotide + Phosphate + Diphosphate in the cytosol. Nicotinic acid mononucleotide pyrophosphorylase (EC 6.3.4.21), encoded by pncB.
- L-Aspartate + Fumarate => H+ + Iminoaspartate + Succinate in the cytosol. L-aspartate oxidase (EC 1.5.99), encoded by nadB.
- L-Aspartate + O2 => Hydrogen peroxide + H+ + Iminoaspartate in the cytosol. L-aspartate oxidase (EC 1.4.3.16), encoded by nadB.
- GTP + H2O => Cyclic pyranopterin monophosphate + Diphosphate in the cytosol. Cyclic pyranopterin monophosphate synthase (EC 4.1.99.18), encoded by moaA and moaC.
- Chorismate => 4-Hydroxybenzoate + Pyruvate in the cytosol. Chorismate pyruvate lyase (EC 4.1.3.40), encoded by ubiC.
- D-Ribulose 5-phosphate => 3,4-dihydroxy-2-butanone 4-phosphate + Formate + H+ in the cytosol. 3,4-Dihydroxy-2-butanone-4-phosphate synthase (EC 4.1.99.12), encoded by ribH1.
- 4-(1-D-Ribitylamino)-5-aminouracil + 3,4-dihydroxy-2-butanone 4-phosphate => 6,7-Dimethyl-8-(1-D-ribityl)lumazine + 2 H2O + Phosphate in the cytosol. Riboflavin synthase (EC 2.5.1.9, 2.5.1.78), encoded by ECNA114_1710.
- 2 6,7-Dimethyl-8-(1-D-ribityl)lumazine => 4-(1-D-Ribitylamino)-5-aminouracil + Riboflavin in the cytosol. Riboflavin synthase (EC 2.5.1.9), encoded by ribH.
- H+ + NADPH + Riboflavin => NADP+ + Reduced riboflavin in the cytosol. Flavin reductase (EC 1.5.1.41, 1.5.1.30), encoded by fre or (cysI and cysJ).
- H+ + NADH + Riboflavin => NAD+ + Reduced riboflavin in the cytosol. Flavin reductase (NAD) (EC 1.5.1.41, 1.5.1.36), encoded by fre.
- ATP + Riboflavin => ADP + FMN + H+ in the cytosol. Riboflavin kinase (EC 2.7.1.26), encoded by ECNA114_0009.
- ATP + FMN + H+ => FAD + Diphosphate in the cytosol. FMN adenylyltransferase (EC 2.7.7.2), encoded by ECNA114_0009.
- FMN + H+ + NADH => Reduced FMN + NAD+ in the cytosol. FMN reductase (EC 1.5.1.41, 1.5.1.42, 1.5.1.36, 1.5.1.39, 1.5.1.-), encoded by ycbP or fre.
- FMN + H+ + NADPH => Reduced FMN + NADP+ in the cytosol. FMN reductase (EC 1.5.1.38, 1.5.1.39, 1.5.1.-), encoded by fre or ycbP or (cysI and cysJ).
- 2,3-dihydroxybenzoylserine + H2O => 2,3-Dihydroxybenzoate + L-Serine in the cytosol. 2,3-dihydroxybenzoylserine hydrolase, no gene assigned.
- 2,3-Dihydro-2,3-dihydroxybenzoate + NAD+ <=> 2,3-Dihydroxybenzoate + H+ + NADH in the cytosol. 2,3-dihydro-2,3-dihydroxybenzoate dehydrogenase (EC 1.3.1.28), encoded by ECNA114_0539.
- 2,3-Dihydroxybenzoate + ATP + H+ => (2,3-Dihydroxybenzoyl)adenylate + Diphosphate in the cytosol. 2,3-dihydroxybenzoate adenylate synthase (EC 2.7.7.58), encoded by entE.
- 3 (2,3-Dihydroxybenzoyl)adenylate + 3 L-seryl-AMP => 6 AMP + Enterochelin + 9 H+ in the cytosol. Enterochelin synthase, encoded by entD.
- ATP + H+ + L-Serine <=> Diphosphate + L-seryl-AMP in the cytosol. (L-seryl)adenylate synthase, encoded by entF.
- ATP + 1-deoxy-D-xylulose => ADP + 1-deoxy-D-xylulose 5-phosphate + H+ in the cytosol. 1-Deoxy-D-xylulose kinase (EC 2.7.1), encoded by xylB.
- D-Erythrose 4-phosphate + H2O + NAD+ <=> 4-Phospho-D-erythronate + 2 H+ + NADH in the cytosol. Erythrose 4-phosphate dehydrogenase (EC 1.2.1.72), encoded by epd or gapA.
- 4-Phospho-D-erythronate + NAD+ <=> H+ + NADH + 2-Oxo-3-hydroxy-4-phosphobutanoate in the cytosol. Erythronate 4-phosphate (4per) dehydrogenase (EC 1.1.1.290), encoded by pdxB.
- FAD + H+ + NADH => FADH2 + NAD+ in the cytosol. FAD reductase (EC 1.5.1.37, 1.5.1.36, 1.5.1.45), encoded by fre.
- FAD + H+ + NADPH => FADH2 + NADP+ in the cytosol. FAD reductase (EC 1.5.1.45, 1.5.1.30), encoded by cysI and cysJ.
- ATP + GDP => AMP + H+ + Guanosine 3',5'-bis(diphosphate) in the cytosol. GDP diphosphokinase (EC 2.7.6.5), encoded by relA or spoT.
- H2O + Guanosine 3',5'-bis(diphosphate) => GDP + Diphosphate in the cytosol. Guanosine-3',5'-bis(diphosphate) 3'-diphosphatase (EC 3.1.7.2), encoded by spoT.
- Reduced glutathione + H2O => Cys Gly + L-Glutamate in the periplasm. Glutathione hydralase (periplasmic) (EC 3.4.19.13), encoded by ggt.
- GTP + H2O => 2-Amino-4-hydroxy-6-(erythro-1,2,3-trihydroxypropyl)dihydropteridine triphosphate + Formate + H+ in the cytosol. GTP cyclohydrolase I (EC 3.5.4.16), encoded by folE.
- 2-Amino-4-hydroxy-6-(erythro-1,2,3-trihydroxypropyl)dihydropteridine triphosphate + H2O => Acetaldehyde + 6-carboxy-5,6,7,8-tetrahydropterin + H+ + Inorganic triphosphate in the cytosol. 6-carboxy-5,6,7,8-tetrahydropterin synthase (EC 4.1.2.50), encoded by ygcM.
- 6-carboxy-5,6,7,8-tetrahydropterin + H+ => 7-deaza-7-carboxyguanine + Ammonium in the cytosol. 7-deaza-7-carboxyguanine synthase (EC 4.3.99.3), no gene assigned.
- ATP + 7-deaza-7-carboxyguanine + Ammonium => ADP + H2O + H+ + Phosphate + 7-cyano-7-carbaguanine in the cytosol. 7-cyano-7-carbaguanine synthase (EC 6.3.4.20), encoded by ybaX.
- 3 H+ + 2 NADPH + 7-cyano-7-carbaguanine => 2 NADP+ + 7-aminomethyl-7-deazaguanine in the cytosol. 7-cyano-7-deazaguanine reductase (EC 1.7.1.13), encoded by ECNA114_2832.
- 2-Amino-4-hydroxy-6-(erythro-1,2,3-trihydroxypropyl)dihydropteridine triphosphate <=> Dihydromonapterin-triphosphate in the cytosol. Dihydroneopterin triphosphate 2'-epimerase (EC 5.1.99.), encoded by folX.
- 2-Amino-4-hydroxy-6-(erythro-1,2,3-trihydroxypropyl)dihydropteridine triphosphate + H2O => Dihydroneopterin monophosphate + H+ + Diphosphate in the cytosol. Dihydroneopterin triphosphate pyrophosphatase (EC 3.6.1.67), encoded by mutT or ntpA.
- Dihydroneopterin monophosphate + H2O => Dihydroneopterin + Phosphate in the cytosol. Dihydroneopterin monophosphate dephosphorylase (EC 3.6.1.-), no gene assigned.
- Dihydroneopterin <=> 6-hydroxymethyl dihydropterin + Glycolaldehyde in the cytosol. Dihydroneopterin aldolase reversible (EC 4.1.2.25), encoded by ygiG.
- 6-hydroxymethyl dihydropterin + ATP => 6-hydroxymethyl-dihydropterin pyrophosphate + AMP + H+ in the cytosol. 6-hydroxymethyl-dihydropterin pyrophosphokinase (EC 2.7.6.3), encoded by folK.
- Dihydroneopterin <=> Dihydromonapterin in the cytosol. Dihydroneopterin epimerase, encoded by ygiG.
- Dihydromonapterin + H+ + NADPH => NADP+ + Tetrahydromonapterin in the cytosol. Dihydromonapterin reductase, encoded by ECNA114_1653.
- GTP + 3 H2O => 2,5-Diamino-6-(ribosylamino)-4-(3H)-pyrimidinone 5'-phosphate + Formate + 2 H+ + Diphosphate in the cytosol. GTP cyclohydrolase II (25drapp) (EC 3.5.4.25), encoded by ribA.
- 2,5-Diamino-6-(ribosylamino)-4-(3H)-pyrimidinone 5'-phosphate + H2O + H+ => 5-Amino-6-(5'-phosphoribosylamino)uracil + Ammonium in the cytosol. Diaminohydroxyphosphoribosylaminopryrimidine deaminase (25drapp) (EC 3.5.4.26), encoded by ribD.
- 5-Amino-6-(5'-phosphoribosylamino)uracil + H+ + NADPH => 5-Amino-6-(5'-phosphoribitylamino)uracil + NADP+ in the cytosol. 5-amino-6-(5-phosphoribosylamino)uracil reductase (EC 1.1.1.193), encoded by ribD.
- 5-Amino-6-(5'-phosphoribitylamino)uracil + H2O => 4-(1-D-Ribitylamino)-5-aminouracil + Phosphate in the cytosol. Pyrimidine phosphatase (EC 3.1.3.104, 3.1.3.-), no gene assigned.
- ATP + GTP => AMP + Guanosine 3'-diphosphate 5'-triphosphate + H+ in the cytosol. GTP diphosphokinase (EC 2.7.6.5), encoded by relA.
- Guanosine 3'-diphosphate 5'-triphosphate + H2O => GTP + Diphosphate in the cytosol. Guanosine 3'-diphosphate 5'-triphosphate 3'-diphosphatase (EC 3.1.7.2), encoded by spoT.
- Guanosine 3'-diphosphate 5'-triphosphate + H2O => H+ + Phosphate + Guanosine 3',5'-bis(diphosphate) in the cytosol. Guanosine-5'-triphosphate,3'-diphosphate diphosphatase (EC 3.6.1.40, 3.6.1.11), encoded by gpp.
- 4-Methyl-5-(2-hydroxyethyl)-thiazole + ATP => 4-Methyl-5-(2-phosphoethyl)-thiazole + ADP + H+ in the cytosol. Hydroxyethylthiazole kinase (EC 2.7.1.50), encoded by thiM.
- Chorismate <=> Isochorismate in the cytosol. Isochorismate synthase (EC 5.4.4.2), encoded by menF.
- H2O + Isochorismate => 2,3-Dihydro-2,3-dihydroxybenzoate + Pyruvate in the cytosol. Isochorismatase (EC 3.3.2.1), encoded by entB.
- Chorismate => Isochorismate in the cytosol. Isochorismate synthase (EC 5.4.4.2), encoded by entC.
- 4-Amino-5-hydroxymethyl-2-methylpyrimidine + ATP => 4-Amino-2-methyl-5-phosphomethylpyrimidine + ADP + H+ in the cytosol. Hydroxymethylpyrimidine kinase (ATP) (EC 2.7.1.49), encoded by thiD or pdxK.
- S-Adenosyl-L-methionine + Malonyl CoA => S-Adenosyl-L-homocysteine + Malonyl-CoA methyl ester in the cytosol. Malonyl-CoA methyltransferase, encoded by bioC.
- H+ + Malonyl-[acyl-carrier protein] + Malonyl-CoA methyl ester => CO2 + CoA + 3-Oxo-glutaryl-[acyl-carrier protein] methyl ester in the cytosol. 3-Oxo-glutaryl-[ACP] methyl ester synthase, encoded by fabH.
- H+ + NADPH + 3-Oxo-glutaryl-[acyl-carrier protein] methyl ester => 3-Hydroxyglutaryl-[acyl-carrier protein] methyl ester + NADP+ in the cytosol. 3-Oxo-glutaryl-[ACP] methyl ester reductase, encoded by fabG.
- 3-Hydroxyglutaryl-[acyl-carrier protein] methyl ester => Enoylglutaryl-[acyl-carrier protein] methyl ester + H2O in the cytosol. 3-Oxo-glutaryl-[ACP] methyl ester dehydratase (EC 4.2.1.59), encoded by fabZ.
- Enoylglutaryl-[acyl-carrier protein] methyl ester + H+ + NADPH => Glutaryl-[acyl-carrier protein] methyl ester + NADP+ in the cytosol. Enoylglutaryl-[ACP] methyl ester reductase (EC 1.3.1.10), encoded by fabI.
- Glutaryl-[acyl-carrier protein] methyl ester + H+ + Malonyl-[acyl-carrier protein] => Acyl carrier protein + CO2 + 3-Oxo-pimeloyl-[acyl-carrier protein] methyl ester in the cytosol. 3-Oxo-pimeloyl-[ACP] methyl ester synthase, encoded by fabB.
- H+ + NADPH + 3-Oxo-pimeloyl-[acyl-carrier protein] methyl ester => 3-Hydroxypimeloyl-[acyl-carrier protein] methyl ester + NADP+ in the cytosol. 3-Oxo-pimeloyl-[ACP] methyl ester reductase, encoded by fabG.
- 3-Hydroxypimeloyl-[acyl-carrier protein] methyl ester => Enoylpimeloyl-[acyl-carrier protein] methyl ester + H2O in the cytosol. 3-Oxo-pimeloyl-[ACP] methyl ester dehydratase (EC 4.2.1.59), encoded by fabZ.
- Enoylpimeloyl-[acyl-carrier protein] methyl ester + H+ + NADPH => NADP+ + Pimeloyl-[acyl-carrier protein] methyl ester in the cytosol. Enoylpimeloyl-[ACP] methyl ester reductase (EC 1.3.1.10), encoded by fabI.
- H2O + Pimeloyl-[acyl-carrier protein] methyl ester => Methanol + Pimeloyl-[acyl-carrier protein] in the cytosol. Pimeloyl-[ACP] methyl ester esterase (EC 3.1.1.85), encoded by bioH.
- 3-Methyl-2-oxobutanoate + H2O + 5,10-Methylenetetrahydrofolate => 2-Dehydropantoate + 5,6,7,8-Tetrahydrofolate in the cytosol. 3-methyl-2-oxobutanoate hydroxymethyltransferase (EC 2.1.2.11), encoded by panB.
- 2-Dehydropantoate + H+ + NADPH => NADP+ + (R)-Pantoate in the cytosol. 2-dehydropantoate 2-reductase (EC 1.1.1.169), encoded by apbA or ilvC.
- H2O + NAD+ => AMP + 2 H+ + NMN in the cytosol. NAD diphosphatase (EC 3.6.1.22, 3.6.1.9), encoded by nudC or lig.
- ATP + H+ + NMN => NAD+ + Diphosphate in the cytosol. Nicotinamide-nucleotide adenylyltransferase (EC 2.7.7.18, 2.7.7.1), encoded by nadR or nadD.
- H2O + NMN => Ammonium + Nicotinate D-ribonucleotide in the cytosol. Nicotinamide-nucleotide amidase (EC 3.5.1.42), no gene assigned.
- H2O + NMN => H+ + Nicotinamide + Alpha-D-Ribose 5-phosphate in the cytosol. NMN nucleosidase (EC 3.2.2.14), no gene assigned.
- H2O + Nicotinamide => Nicotinate + Ammonium in the cytosol. Nicotinamidase (EC 3.5.1.19), encoded by ydjB.
- ATP + NAD+ => ADP + H+ + NADP+ in the cytosol. NAD kinase (EC 2.7.1.23), encoded by ECNA114_2683.
- H2O + NAD+ => ADPribose + H+ + Nicotinamide in the cytosol. NAD nucleosidase (EC 3.5.1.-, 3.2.2.5, 3.2.2.6), no gene assigned.
- H2O + NADP+ => NAD+ + Phosphate in the cytosol. NADP phosphatase (EC 3.1.3.2, 3.1.3.-, 3.1.3.1), no gene assigned.
- ATP + Deamino-NAD+ + Ammonium => AMP + H+ + NAD+ + Diphosphate in the cytosol. NAD synthase (nh3) (EC 6.3.5.1, 6.3.1.5), encoded by nadE.
- ATP + Lipoate => Lipoyl-AMP + Diphosphate in the cytosol. Lipoate-ATP adenylate transferase (EC 6.3.1.20, 2.7.7.63), encoded by lplA.
- Lipoyl-AMP => AMP + Lipoate (protein bound) in the cytosol. Lipoyl-adenylate protein ligase, encoded by lplA.
- H+ + Octanoyl-ACP (n-C8:0ACP) => Acyl carrier protein + Octanoate (protein bound) in the cytosol. Lipoyl(octanoyl) transferase, encoded by lipB.
- ATP + H+ + Octanoate (n-C8:0) => AMP + Octanoate (protein bound) + Diphosphate in the cytosol. Octanoate non-lipoylated apo domain ligase, encoded by lplA.
- S-Adenosyl-L-methionine + NADPH + L-Tyrosine => P-Cresol + 5'-Deoxyadenosine + Dehydroglycine + H+ + L-Methionine + NADP+ in the cytosol. Tyrosine lyase (EC 4.1.99.19), encoded by thiG.
- ATP + Thiamin => ADP + H+ + Thiamin monophosphate in the cytosol. Thiamine kinase (EC 2.7.1.89), encoded by thiK.
- D-biotin d-sulfoxide + H+ + NADH => Biotin + H2O + NAD+ in the cytosol. Biotin sulfoxide reductase, encoded by bisC.
- H2O + NMN => Phosphate + N Ribosylnicotinamide in the extracellular space. Nmn hydrolysis (EC 3.1.3.5, 3.1.3.-), encoded by ygcM.
- 2-Demethylmenaquinone 8 + S-Adenosyl-L-methionine => S-Adenosyl-L-homocysteine + H+ + Menaquinone 8 in the cytosol. S-adenosylmethione:2-demethylmenaquinone methyltransferase, encoded by ubiE.
- L-Aspartate + Menaquinone 8 => H+ + Iminoaspartate + Menaquinol 8 in the cytosol. L-aspartate oxidase, encoded by nadB.
- ATP + N Ribosylnicotinamide => ADP + H+ + NMN in the cytosol. Ribosylnicotinamide kinase (EC 2.7.1.22), encoded by nadR.
- D-biotin d-sulfoxide + H+ + NADPH => Biotin + H2O + NADP+ in the cytosol. Biotin sulfoxide reductase (EC 1.-.-.-), encoded by bisC.

Subsystem: Cofactor and Prosthetic Group Biosynthesis